# Pax (Paxillin)

Organism: Drosophila melanogaster
Source: DroID transcription factor to gene interactions

Targets from REDfly-18-JAN-11 (1):
Crys
